Possible Homo sapiens genes, matched automatically to the figure's text: CCL2, CXCL10, IL33, IL1B, ICAM1, ST2
Possible Mus musculus genes, matched automatically to the figure's text: Ccl2, Cxcl10, Il1b, Hk

Caption: Mechanistic insights on the cellular and molecular players involved in the effect of IL-33/ST2 pathway, following the sequestration of iRBC in the vasculature of the BBB. IRBCs bind to ICAM-1 at the surface of endothelial cells via the Plasmodium erythrocyte membrane protein 1 (PfEMP1). IRBCs may also release IL-33 (yellow circles) that can activate ICAM-1 expression on EC promoting the binding of iRBC. Histones (green circles) released by iRBC may synergize with IL-33. IL-33 drives the expansion of ILC2 cells, leading to the polarization of the anti-inflammatory M2 macrophages, which in turn expand Tregs giving a beneficial role of the IL-33/ST2 pathway in ECM. IL-33 may also have detrimental activities by inducing vascular permeablity responsible for œdema and targeting cells involved in the integrity of BBB, such as microglia which can then produce IL-1β resulting in neuroinflammation and IL-33 overexpression in oligodendrocytes. Autophagy pathways participate in the neuropathophysiological mechanisms of CM in driving the transfer of PbA-microvesicles (PbA-MVs-grey circle) and the induction the proinflammatory response in astrocytes. This pathway could also involve the IL-33/ST2 activity.
Paper: The IL-33/ST2 Pathway in Cerebral Malaria. Corine Glineur, et al. Int J Mol Sci. 2022 Nov;23(21):13457. PMC9658244, F3
Pathway figure: IL-33/ST2 Pathway in Cerebral Malaria
